AAur_2567 regulon
Renibacterium salmoninarum ATCC 33209, RegPrecise 3

Biological process: Multidrug resistance; Multidrug efflux
Regulator family: GntR/Others
Regulator locus tag: RSal33209_1480
Regulog: AAur_2567 - Micrococcineae
Regulator type: Transcription factor
Size: 1 genes in 1 operons
Method: comparative genomics reconstruction; positions are relative to the first gene's start codon

Regulated operons:
Operon AAur_2567
  Site: TTAGGTTAGTTGTATGAGTAATGAACCGGC at -72 (score 5.7)
  AAur_2567 (RSal33209_1480): Transcriptional regulator, GntR family
